Curated chemical-gene interactions, Comparative Toxicogenomics Database
Organism: Homo

The compound results in increased expression of protein:
- CD86, ICAM1 (PMID 21628959)

The compound results in increased phosphorylation of protein:
- MAP3K5 (PMID 21628959)

Interactions in context:
- Acetylcysteine inhibits the reaction [the compound results in increased expression of CD86 protein] (PMID 21628959)
- Acetylcysteine inhibits the reaction [the compound results in increased expression of ICAM1 protein] (PMID 21628959)

Compound: phenylacetaldehyde (MeSH C013192)
